Pathway figure: Schematic description of the Kavain mediated PGC-1Alpha-adiponectin-HO-1-MnSOD in adipocyte infected with P.gingivalis
Paper: Kavain Reduces Porphyromonas gingivalis-induced Adipocytes Inflammation: role of PGC1α Signaling. Shailendra P. Singh, et al. J Immunol. 2018 Sep 1;201(5):1491-1499. PMC6103801, F8
Candidate Homo sapiens genes, from OCR of the figure and alias matching: PPARGC1A, HMOX1, ADIPOQ

Caption: Schematic description of the Kavain mediated PGC-1α-adiponectin-HO-1-MnSOD in adipocyte infected with P.gingivalis. P. gingivalis induces adipocytes expansion and remodeling evidenced by an increase in adipocyte hyperplasia and hypertrophy leading to pro-inflammatory molecules TNF-α, NFkB and iNOS pathway induction, which are associated with a decrease of PGC-1α and adiponectin. On the other hand, Kavain-mediated stimulation of PGC-1α signaling increases HO-1-adiponectin that is associated with the reduction of ROS and pro-inflammatory molecules TNF-α, NFkB and iNOS and normalization of adipocyte function.
